SPARCL1: pathway-derived functional interactions
Reactome functional interaction network. Organism: Homo sapiens.

SPARCL1 acts on and is acted on by [activation, catalysis, same complex, shared input] FAM20C.
SPARCL1 is acted on by [activation] FAM20A.